UDP-2,3-diacetamido-2,3-dideoxy-α-D-mannuronate biosynthesis

Organisms with evidence: Pseudomonas aeruginosa, Pseudomonas aeruginosa PAO1
Source: MetaCyc
The source copy stores no step order; order and directions below are inferred from shared metabolites.

Identifier: PWY-7090
Synonyms: UDP-2,3-diacetamido-2,3-dideoxy-α-D-mannuronate biosynthesis; UDP-ManNAc(3NAc)A biosynthesis; Wbp pathway
Pathway class: UDP-sugar Biosynthesis
Part of: superpathway of UDP-N-acetylglucosamine-derived O-antigen building blocks biosynthesis
Expected taxonomic range: Bacteria

Reactions in order:
1. UDP-N-acetyl-α-D-glucosamine + 2 NAD+ + H2O => UDP-N-acetyl-α-D-glucosaminouronate + 2 NADH + 3 H+ (EC 1.1.1.136; 1.1.1.136-RXN)
   enzyme: UDP-N-acetylglucosamine 6-dehydrogenase [Pseudomonas aeruginosa], encoded by wbpO (CAZ10_03215)
   enzyme: UDP-N-acetyl-α-D-glucosamine 6-dehydrogenase [Pseudomonas aeruginosa], encoded by wbpA (PA3159); activated by K+, ammonium
2. UDP-N-acetyl-α-D-glucosaminouronate + NAD+ => UDP-2-acetamido-2-deoxy-α-D-ribo-hex-3-uluronate + NADH + H+ (EC 1.1.1.335; RXN-13585)
   enzyme: UDP-N-acetyl-2-amino-2-deoxyglucuronate dehydrogenase [Pseudomonas aeruginosa], encoded by wbpB (PA3158)
3. UDP-2-acetamido-2-deoxy-α-D-ribo-hex-3-uluronate + L-glutamate <=> UDP-2-acetamido-3-amino-2,3-dideoxy-α-D-glucuronate + 2-oxoglutarate (EC 2.6.1.98; RXN-13596)
   enzyme: UDP-2-acetamido-2-deoxy-ribo-hexuluronate aminotransferase [Pseudomonas aeruginosa], encoded by wbpE (PA3155)
4. UDP-2-acetamido-3-amino-2,3-dideoxy-α-D-glucuronate + acetyl-CoA => UDP-2,3-diacetamido-2,3-dideoxy-α-D-glucuronate + coenzyme A + H+ (EC 2.3.1.201; RXN-13589)
   enzyme: UDP-2-acetamido-3-amino-2,3-dideoxy-glucuronate N-acetyltransferase [Pseudomonas aeruginosa], encoded by wbpD (PA3156)
5. UDP-2,3-diacetamido-2,3-dideoxy-α-D-glucuronate => UDP-2,3-diacetamido-2,3-dideoxy-α-D-mannuronate (EC 5.1.3.23; 5.1.3.23-RXN)
   enzyme: UDP-2,3-diacetamido-2,3-dideoxyglucuronic acid 2-epimerase [Pseudomonas aeruginosa], encoded by wbpI (PA3148)

Genes (6): wbpO, wbpA, wbpB, wbpE, wbpD, wbpI
